A drug

Properties:
  Formula: C12H22O12. C18H23NO3
  Exact mass: 659.2789
  Mol weight: 659.67

Efficacy:
  Cardiotonic, beta1-Adrenergic receptor agonist

Targets:
  ADRB1

Pathways of the targets:
  Calcium signaling pathway (hsa04020)
  Neuroactive ligand-receptor interaction (hsa04080)
  Adrenergic signaling in cardiomyocytes (hsa04261)
  Salivary secretion (hsa04970)

Interactions:
  Drug interaction

Class:
  Cardiovascular agent
  DG01703  Cardiotonic
  DG01699  Catecholamine cardiotonic
  DG01456  Adrenergic receptor agonist
  DG01455  beta-Adrenergic receptor agonist
  DG01451  beta1-Adrenergic receptor agonist
  DG01951  Catecholamine adrenergic receptor agonist

This drug is Dobutamine lactobionate (USAN).
KEGG drug D03880

Classification:
  Anatomical Therapeutic Chemical (ATC) classification > C CARDIOVASCULAR SYSTEM > C01 CARDIAC THERAPY > C01C CARDIAC STIMULANTS EXCL. CARDIAC GLYCOSIDES > C01CA Adrenergic and dopaminergic agents > C01CA07 Dobutamine
  Drug groups > Cardiovascular agent > DG01703  Cardiotonic > DG01699  Catecholamine cardiotonic > DG00216  Dobutamine
  Drug groups > Cardiovascular agent > DG01456  Adrenergic receptor agonist > DG01455  beta-Adrenergic receptor agonist > DG01451  beta1-Adrenergic receptor agonist > DG00216  Dobutamine
  Drug groups > Cardiovascular agent > DG01951  Catecholamine adrenergic receptor agonist > DG00216  Dobutamine
  Target-based classification of drugs > G Protein-coupled receptors > Rhodopsin family > Adrenaline > ADRB1

Comment:
  Catecholamine derivative
  ATC code: C01CA07
  Chemical structure group: DG00216
  Product (DG00216): D00632<JP/US>

Cross-references:
  CAS: 104564-71-8
  PubChem: 17397964
  LigandBox: D03880
  NIKKAJI: J2.205.416C
